Glycerophospholipid metabolism in Treponema pallidum (strain DSM 117211 / Nichols)

Class: Membrane lipid metabolism

Member: Glycerol-3-phosphate dehydrogenase [NAD(P)+], gene gpsA (TP_1009), UniProt O83973, EC 1.1.1.94
  dihydroxyacetone phosphate + NADH + H(+) => sn-glycerol 3-phosphate + NAD(+) [RHEA:11092]
  dihydroxyacetone phosphate + NADPH + H(+) => sn-glycerol 3-phosphate + NADP(+) [RHEA:11096]
  Location: Cytoplasm
  Function: Catalyzes the reduction of the glycolytic intermediate dihydroxyacetone phosphate (DHAP) to sn-glycerol 3-phosphate (G3P), the key precursor for phospholipid synthesis.
  Evidence for the pathway: by sequence model
